IMP biosynthesis via de novo pathway in Cupriavidus necator (strain ATCC 17699 / DSM 428 / KCTC 22496 / NCIMB 10442 / H16 / Stanier 337) (Ralstonia eutropha)

Class: Purine metabolism

Sub-pathway: 5-amino-1-(5-phospho-D-ribosyl)imidazole-4-carboxamide from 5-amino-1-(5-phospho-D-ribosyl)imidazole-4-carboxylate
Step 1 of 2: Phosphoribosylaminoimidazole-succinocarboxamide synthase, gene purC (H16_A0569), UniProt Q0KE53, EC 6.3.2.6
  5-amino-1-(5-phospho-D-ribosyl)imidazole-4-carboxylate + L-aspartate + ATP = (2S)-2-[5-amino-1-(5-phospho-beta-D-ribosyl)imidazole-4-carboxamido]succinate + ADP + phosphate + 2 H(+) [RHEA:22628]
  Evidence for the pathway: by sequence model

Sub-pathway: 5-formamido-1-(5-phospho-D-ribosyl)imidazole-4-carboxamide from 5-amino-1-(5-phospho-D-ribosyl)imidazole-4-carboxamide (10-formyl THF route)
Step 1 of 1: Bifunctional purine biosynthesis protein PurH, gene purH (H16_A0501), UniProt Q0KEC0, EC 2.1.2.3, 3.5.4.10
  (6R)-10-formyltetrahydrofolate + 5-amino-1-(5-phospho-beta-D-ribosyl)imidazole-4-carboxamide = 5-formamido-1-(5-phospho-D-ribosyl)imidazole-4-carboxamide + (6S)-5,6,7,8-tetrahydrofolate [RHEA:22192]
  IMP + H2O = 5-formamido-1-(5-phospho-D-ribosyl)imidazole-4-carboxamide [RHEA:18445]
  Evidence for the pathway: by sequence model

Sub-pathway: IMP from 5-formamido-1-(5-phospho-D-ribosyl)imidazole-4-carboxamide
Step 1 of 1: Bifunctional purine biosynthesis protein PurH, gene purH (H16_A0501), UniProt Q0KEC0, EC 2.1.2.3, 3.5.4.10
  (6R)-10-formyltetrahydrofolate + 5-amino-1-(5-phospho-beta-D-ribosyl)imidazole-4-carboxamide = 5-formamido-1-(5-phospho-D-ribosyl)imidazole-4-carboxamide + (6S)-5,6,7,8-tetrahydrofolate [RHEA:22192]
  IMP + H2O = 5-formamido-1-(5-phospho-D-ribosyl)imidazole-4-carboxamide [RHEA:18445]
  Evidence for the pathway: by sequence model

Sub-pathway: N(2)-formyl-N(1)-(5-phospho-D-ribosyl)glycinamide from N(1)-(5-phospho-D-ribosyl)glycinamide (formate route)
Step 1 of 1: Formate-dependent phosphoribosylglycinamide formyltransferase, gene purT (H16_A1892), UniProt Q0KAH8, EC 6.3.1.21
  N(1)-(5-phospho-beta-D-ribosyl)glycinamide + formate + ATP => N(2)-formyl-N(1)-(5-phospho-beta-D-ribosyl)glycinamide + ADP + phosphate + H(+) [RHEA:24829]
  Evidence for the pathway: by sequence model

Sub-pathway: 5-amino-1-(5-phospho-D-ribosyl)imidazole from N(2)-formyl-N(1)-(5-phospho-D-ribosyl)glycinamide
Step 2 of 2: Phosphoribosylformylglycinamidine cyclo-ligase, gene purM (H16_A3077), UniProt Q0K769, EC 6.3.3.1
  2-formamido-N(1)-(5-O-phospho-beta-D-ribosyl)acetamidine + ATP = 5-amino-1-(5-phospho-beta-D-ribosyl)imidazole + ADP + phosphate + H(+) [RHEA:23032]
  Location: Cytoplasm
  Evidence for the pathway: by sequence model
